UMP biosynthesis via de novo pathway in Brucella melitensis biotype 1 (strain ATCC 23456 / CCUG 17765 / NCTC 10094 / 16M)

Class: Pyrimidine metabolism

Sub-pathway: (S)-dihydroorotate from bicarbonate
Step 1 of 3: Carbamoyl phosphate synthase small chain, gene carA (BMEI0526), UniProt Q8YIB8, EC 6.3.5.5
  hydrogencarbonate + L-glutamine + 2 ATP + H2O = carbamoyl phosphate + L-glutamate + 2 ADP + phosphate + 2 H(+) [RHEA:18633]
  L-glutamine + H2O = L-glutamate + NH4(+) [RHEA:15889]
  Evidence for the pathway: by sequence model
Step 1 of 3: Carbamoyl phosphate synthase large chain, gene carB (BMEI0522), UniProt Q8YIC2, EC 6.3.4.16, 6.3.5.5
  hydrogencarbonate + L-glutamine + 2 ATP + H2O = carbamoyl phosphate + L-glutamate + 2 ADP + phosphate + 2 H(+) [RHEA:18633]
  hydrogencarbonate + NH4(+) + 2 ATP = carbamoyl phosphate + 2 ADP + phosphate + 2 H(+) [RHEA:18029]
  Cofactors: Mg(2+), Mn(2+)
  Evidence for the pathway: by sequence model
Step 2 of 3: Aspartate carbamoyltransferase catalytic subunit, gene pyrB (BMEII0670), UniProt P65611, EC 2.1.3.2
  carbamoyl phosphate + L-aspartate = N-carbamoyl-L-aspartate + phosphate + H(+) [RHEA:20013]
  Function: Catalyzes the condensation of carbamoyl phosphate and aspartate to form carbamoyl aspartate and inorganic phosphate, the committed step in the de novo pyrimidine nucleotide biosynthesis pathway.
  Evidence for the pathway: by sequence model

Sub-pathway: orotate from (S)-dihydroorotate (quinone route)
Step 1 of 1: Dihydroorotate dehydrogenase (quinone), gene pyrD (BMEI1611), UniProt Q8YFB1, EC 1.3.5.2
  (S)-dihydroorotate + a quinone = orotate + a quinol [RHEA:30187]
  Cofactors: FMN
  Location: Cell membrane; Peripheral membrane protein
  Evidence for the pathway: by sequence model

Sub-pathway: UMP from orotate
Step 1 of 2: Orotate phosphoribosyltransferase, gene pyrE (BMEI1295), UniProt P65910, EC 2.4.2.10
  orotidine 5'-phosphate + diphosphate = orotate + 5-phospho-alpha-D-ribose 1-diphosphate [RHEA:10380]
  Cofactors: Mg(2+)
  Function: Catalyzes the transfer of a ribosyl phosphate group from 5-phosphoribose 1-diphosphate to orotate, leading to the formation of orotidine monophosphate (OMP).
  Evidence for the pathway: by sequence model
Step 2 of 2: Orotidine 5'-phosphate decarboxylase, gene pyrF (BMEI1999), UniProt Q8YE79, EC 4.1.1.23
  orotidine 5'-phosphate + H(+) = UMP + CO2 [RHEA:11596]
  Evidence for the pathway: by sequence model
